Organism: Bacillus subtilis 168
Source: SubtiWiki

Genes in order:
1. yjzJ (BSU_12519): unknown
2. xkdB (BSU_12520): unknown
3. xkdC (BSU_12530): unknown
4. ykzK (BSU_12539): unknown
5. xkdD (BSU_12540): unknown
6. xtrA (BSU_12550): unknown

Repressed by: xre

Operon: yjzJ to xtrA operon
